MNXR116191: reaction in the MetaNetX namespace

Reaction: nitrite (MNXM107) + NAD(P) (MNXM137) + 1,3-dinitroglycerol (MNXM32290) = nitroglycerin (MNXM12469) + NAD(P)H (MNXM162231)
Not balanced or not checked.
Compounds:
- nitrite (MNXM107; chebi:16301), NO2, charge -1, SMILES O=N[O-]
- NAD(P) (MNXM137; metacycM:NAD-P-OR-NOP), C21H25N7O14P2*, charge -1, SMILES [*]O[C@@H]1[C@H](O)[C@@H](COP(=O)([O-])OP(=O)([O-])OC[C@H]2O[C@@H]([N+]3=CC=CC(C(N)=O)=C3)[C@H](O)[C@@H]2O)O[C@H]1N1C=NC2=C(N)N=CN=C21
- 1,3-dinitroglycerol (MNXM32290; chebi:18921), C3H6N2O7, charge 0, SMILES O=[N+]([O-])OCC(O)CO[N+](=O)[O-]
- nitroglycerin (MNXM12469; chebi:28787), C3H5N3O9, charge 0, SMILES O=[N+]([O-])OCC(CO[N+](=O)[O-])O[N+](=O)[O-]
- NAD(P)H (MNXM162231; metacycM:NADH-P-OR-NOP), C21H26N7O14P2*, charge -2, SMILES [*]O[C@@H]1[C@H](O)[C@@H](COP(=O)([O-])OP(=O)([O-])OC[C@H]2O[C@@H](N3C=CCC(C(N)=O)=C3)[C@H](O)[C@@H]2O)O[C@H]1N1C=NC2=C1N=CN=C2N
EC numbers: 1.7.1

The same reaction in each source database:
- MetaCyc R201-RXN: nitroglycerin + NAD(P)H => 1,3-dinitroglycerol + nitrite + NAD(P)+
- ModelSEED rxn45226: H+ + Nitroglycerin + NADH-P-OR-NOP = Nitrite + 1,2,3-propanetriol 1,3-dinitrate + NAD-P-OR-NOP
